Reviewing clinical considerations and guideline recommendations of C1 inhibitor prophylaxis for hereditary angioedema
Reviewing clinical considerations and guideline recommendations of C1 inhibitor prophylaxis for hereditary angioedema. John Anderson, et al. Clin Transl Allergy. 2022 Jan;12(1):e12092. PMC8764638, F1

Mechanisms of action for therapies used in LTP of HAE., Mechanisms of action for therapeutic agents in treating or preventing HAE. Multiple pathways are capable of complement activation and generating inflammatory mediators including complement anaphylatoxins C3a and, more important, C5a. Activation of the final complement cascade produces a membrane attack complex that produces cellular injury. Angioedema occurs after tissue injury from multiple causes. Tissue injury can activate contact activation (Hageman factor or factor XII) to generate kallikrein from prekallikrein, its precursor. Kallikrein in turn generates and activates plasmin from plasminogen, and plasmin can directly activate the C1 esterase complex to initiate complement activation. Under normal circumstances, C1INH functions to inhibit both complement activation and, to a lesser extent, modulate contact activation. In HAE‐C1INH, because of quantitative or qualitative defective C1INH, the pathway proceeds unchecked, generating mediators that increase capillary permeability to produce angioedema. Therapeutic approaches for LTP of HAE include restoring C1INH levels with C1INH replacement or inhibiting kallikrein with lanadelumab or berotralstat. Attenuated androgens have been used as second‐line options to increase liver synthesis of C1INH. Figure and description has been adapted from Wahn et al. under the Creative Commons CC‐BY license, which permits unrestricted use, distribution, and reproduction in any medium. C1INH, C1 inhibitor; HAE, hereditary angioedema; HMWK, high‐molecular‐weight kininogen; LTP, long‐term prophylaxis

Candidate Homo sapiens genes, from OCR of the figure and alias matching: PLG, C3, C5, C6, C7, C9
